MNXR132544: unspecific monooxygenase

Reaction: Bisdesoxyolaquindox (MNXM164604) + O2 (MNXM735438) = Bisdesoxyolaquindox-2'-carboxyl acid (MNXM167335) + H2O (WATER)
Not balanced or not checked.
Compounds:
- Bisdesoxyolaquindox (MNXM164604; sabiorkM:29736)
- O2 (MNXM735438; chebi:15379), O2, charge 0, SMILES O=O
- Bisdesoxyolaquindox-2'-carboxyl acid (MNXM167335; sabiorkM:29735)
- H2O (WATER; mnx:WATER), H2O, charge 0, SMILES [H]O[H]
EC numbers: 1.14.14.1 (unspecific monooxygenase)

The same reaction in each source database:
- SABIO-RK 14015: O2 + Bisdesoxyolaquindox = H2O + Bisdesoxyolaquindox-2'-carboxyl acid
